Category: Familial Partial Lipodystrophy, Type 1
Organism: Homo sapiens
Source: DisGeNet, disease

Members (8):
1. AKT2, CAV1, CIDEC, LIPE, LMNA, PLIN1, PPARG, PPP1R3A